Complex: Anaphase-Promoting complex AMA1 variant
Organism: Saccharomyces cerevisiae S288C
Complex Portal accession: CPX-762
Also called: Anaphase-Promoting Complex; Anaphase Promoting Complex/Cyclosome; APC/C; APC; Cyclosome; APC-Ama1

APC, a key regulator of cell cycle progression, is a conserved cullin-RING E3 ubiqutin ligase which facilitates multiubiqutination of cell cycle proteins, including cyclins, so marking them for proteasomal destruction. Generally believed that APC acts as a scaffold that brings E2 enzymes and substrates into close proximity. APC activity is required for metaphase-anaphase transition, mitotic exit, G1 phase and DNA replication. Targets securin for destruction, which is necessary for chromosome segregation. APC seems to have similar function in meiosis.. AMA1 is a meiotic co-activator required for sporulation and contributes to securin degradation and cyclin Clb5 in anaphase of meiosis. AMA1 activates APC/C-mediated degradation during multiple periods in meiosis, including late in the first meiotic division. All APC co-activators, characterized by the presence of sequence elements, C-box and the IR-tail, that mediate their binding to APC, contain a C-terminal WD40 domain, predicted to fold into a propeller-like structure, believed to recognize APC substrates by interacting with specific recognition elements in substrates, D-boxes and KEN-boxes. Genetic inactivation of APC is lethal.

Properties: MW = 1.7 MDa. APC is an asymmetric triangular complex (200 by 230 A in size), composed of an outer wall that encloses an internal cavity. The largest APC subunit, APC1, bridges two distinct subcomplexes, the “catalytic core” subcomplex including APC2 and APC11, the Cullin and RING-finger subunits that characterize the APC as a member of the multisubunit cullin-RING family of ubiquitin ligases, and the three TPR subunits CDC27, CDC16, and CDC23, and requires APC4 and APC5 to interact with APC1. May also exist as a dimer in vivo. Purified APC forms dimers in vitro, which have enhanced processivity.

Gene Ontology: ubiquitin protein ligase activity (GO:0061630); anaphase-promoting complex-dependent catabolic process (GO:0031145); protein ubiquitination (GO:0016567); regulation of meiotic cell cycle (GO:0051445); anaphase-promoting complex (GO:0005680)

Components:
1. CDC16 (Anaphase-promoting complex subunit CDC16, UniProt P09798)
2. CDC26 (Anaphase-promoting complex subunit CDC26, UniProt P14724)
3. CDC23 (Anaphase-promoting complex subunit CDC23, UniProt P16522)
4. CDC27 (Anaphase-promoting complex subunit CDC27, UniProt P38042)
5. MND2 (Anaphase-promoting complex subunit MND2, UniProt P40577)
6. AMA1 (Meiosis-specific APC/C activator protein AMA1, UniProt P50082)
7. DOC1 (Anaphase-promoting complex subunit DOC1, UniProt P53068)
8. APC1 (Anaphase-promoting complex subunit 1, UniProt P53886)
9. APC4 (Anaphase-promoting complex subunit 4, UniProt Q04601)
10. APC5 (Anaphase-promoting complex subunit 5, UniProt Q08683)
11. APC9 (Anaphase-promoting complex subunit 9, UniProt Q12107)
12. APC11 (Anaphase-promoting complex subunit 11, UniProt Q12157)
13. SWM1 (Anaphase-promoting complex subunit SWM1, UniProt Q12379)
14. APC2 (Anaphase-promoting complex subunit 2, UniProt Q12440)

EC: 6.3.2.19
Evidence: biological system reconstruction evidence based on inference from background scientific knowledge used in manual assertion (ECO:0005547)
References: PMID 15797379, PMID 9695848, PMID 15678131, PMID 16896351, PMID 16364911